E3 ubiquitin ligase: Wwp1 (WW domain containing E3 ubiquitin protein ligase 1)
Species: Mus musculus
Database: UbiBrowser, known E3 ligase substrates
Description: E3 family: HECT

Substrates (8):
- Trp53 (transformation related protein 53): PMID 22199232
- Smad6 (SMAD family member 6): PMID 22199232
- Junb (jun B proto-oncogene, AP-1 transcription factor subunit): Wwp1 promotes ubiquitination and degradation of JunB, an AP-1 transcription factor that positively regulates osteoblast differentiation; PMID 21809421
- Klf15 (Kruppel-like transcription factor 15): Hyperglycemia was found to upregulate the KLF15 protein in skeletal muscle of diabetic animals, which is achieved via downregulation of the E3 ubiquitin ligase WWP1 and consequent suppression of the ubiquitin-dependent degradation of KLF15; PMID 30830866
- Erbb4 (erb-b2 receptor tyrosine kinase 4): PMID 22199232
- Dvl2 (dishevelled segment polarity protein 2): DVL2 was stabilized by WWP1 mediated K27-linked polyubiquitination; PMID 34139860
- Runx2 (runt related transcription factor 2): PMID 22199232
- Wwp1 (WW domain containing E3 ubiquitin protein ligase 1): PMID 22199232
